Text mining of the figure suggests these Homo sapiens genes: EGF, SMAD7, SMAD2, SMAD3, SMAD4, LAP, TGFBR2, TGFBR1
Text mining of the figure suggests these Mus musculus genes: Egf, Smad7, Smad2, Smad3, Smad4, Tgfbr2, Tgfbr1

Caption: Overview of canonical TGF-β/Smad signaling pathway. Various cytokines stimulate the transcipiton of TGF-β, such as PDGFs, TGF-βs, TNF-α, IL-1β, and EGF. Pro-TGF-β is synthesized in the ribosome and endoplasmic reticulum. After dimeration, LAP binds to mature TGF-β and attaches to LTBP, entering the intercellular space through exocytosis. Actived TGF-β is released by proteases, and binds to TGFβR2 and TGFβR1. Phosphorylated TGFβR2 phosphorylates TGFβR1. TGFβR1 subsequently triggers the phosphorylation of Smad2/3, which interact with Smad4 and enter the nucleus to activate the expression of target genes. Smad7 is a negative regulator of TGF-β/Smad signaling. LAP, latency-associated peptide; LTBP, latent TGF-β binding protein
Paper: Targeting fibrosis: mechanisms and clinical trials. Manyu Zhao, et al. Signal Transduct Target Ther. 2022;7:206. PMC9247101, F5
Pathway figure: Targeting fibrosis: mechanisms and clinical trials
